Col4a2 (MGI:MGI:88455)
Organism: Mus musculus
Type: Gene Ontology causal activity model

Annotated activities:
- Col4a2 acts causally upstream of or within collagen-activated tyrosine kinase receptor signaling pathway [genetic interaction: PMID 10970885]
Other statements:
- Col4a2 (located in basement membrane (part of embryo)) [direct assay: PMID 18757743]
- Col4a2 (located in basement membrane) [direct assay: PMID 11732842]
- Col4a2 (part of collagen type IV trimer) [direct assay: PMID 12101409]